Regulon: HrcA regulon
Species: Synechococcus sp. WH 8102
Database: RegPrecise 3
Biological process: Heat shock response
Effector: Heat shock
Regulator family: HrcA
Regulator locus tag: SYNW2279
Regulog: HrcA - Cyanobacteria
Regulator type: Transcription factor
Regulation mode: repressor
Size: 3 genes in 2 operons
Method: comparative genomics reconstruction; positions are relative to the first gene's start codon

Regulated operons:
Operon SYNPCC7002_A0107
  Site: TTAGCACTC-(9)-GAGTGCTAA at -119 (score 10.2)
  SYNPCC7002_A0107 (SYNW2498): Conserved hypothetical protein
Operon groES-groEL
  Site: TTGGCACTC-(9)-GAGTGCCAG at -77 (score 8.6)
  groES (SYNW0513): Heat shock protein 60 family co-chaperone GroES
  groEL (SYNW0514): Heat shock protein 60 family chaperone GroEL
